Reaction: NADH + H(+) + O2 + toluene = 4-methylphenol + NAD(+) + H2O
Mass and charge balanced.
Compounds:
- NADH (MNXM10; chebi:57945), C21H27N7O14P2, charge -2, SMILES NC(=O)C1=CN([C@@H]2O[C@H](COP(=O)([O-])OP(=O)([O-])OC[C@H]3O[C@@H](N4C=NC5=C4N=CN=C5N)[C@H](O)[C@@H]3O)[C@@H](O)[C@H]2O)C=CC1
- H(+) (MNXM1; mnx:PROTON), H, charge 1, SMILES [H+]
- O2 (MNXM735438; chebi:15379), O2, charge 0, SMILES O=O
- toluene (MNXM889; chebi:17578), C7H8, charge 0, SMILES CC1=CC=CC=C1
- 4-methylphenol (MNXM828; chebi:17847), C7H8O, charge 0, SMILES CC1=CC=C(O)C=C1
- NAD(+) (MNXM8; chebi:57540), C21H26N7O14P2, charge -1, SMILES NC(=O)C1=CC=C[N+]([C@@H]2O[C@H](COP(=O)([O-])OP(=O)([O-])OC[C@H]3O[C@@H](N4C=NC5=C4N=CN=C5N)[C@H](O)[C@@H]3O)[C@@H](O)[C@H]2O)=C1
- H2O (WATER; mnx:WATER), H2O, charge 0, SMILES [H]O[H]

The same reaction in each source database:
- KEGG: Toluene + NADH + H+ + Oxygen <=> 4-Cresol + NAD+ + H2O
- MetaCyc: toluene + dioxygen + NADH + H+ => 4-methylphenol + H2O + NAD+
- Rhea: toluene + NADH + O2 + H(+) = 4-methylphenol + NAD(+) + H2O
- ModelSEED: NADH + O2 + H+ + Toluol = H2O + NAD + p-Cresol

Names: toluene,NADH:oxygen oxidoreductase (4-hydroxylating); toluene-3-monooxygenase; TOLUENE-3-MONOOXYGENASE-RXN.c; toluene 4-monooxygenase
EC numbers: 1.14.13.-; 1.14.13.236 (toluene 4-monooxygenase)
Source identifiers: KEGG R05666, MetaCyc TOLUENE-4-MONOOXYGENASE-RXN, Rhea 41380, ModelSEED rxn27336
MetaNetX MNXR149265
